# (Z)-2-methylureidoacrylate-peracid amidohydrolase
KEGG reaction R09949

Equation:
(Z)-2-Methylureidoacrylate peracid + H2O <=> (Z)-2-Methylperoxyaminoacrylate + Carbamate

Compounds:
- H2O (C00001, H2O)
- Carbamate (C01563, CH3NO2)
- (Z)-2-Methylureidoacrylate peracid (C20232, C5H8N2O4)
- (Z)-2-Methylperoxyaminoacrylate (C20250, C4H7NO3)

Substrate-product pairs:
- (Z)-2-Methylureidoacrylate peracid / (Z)-2-Methylperoxyaminoacrylate (RC02737)
- Carbamate / (Z)-2-Methylureidoacrylate peracid (RC02738)

Enzymes:
- ureidoacrylate amidohydrolase (EC 3.5.1.110)

Comment:
- the first step of two-step reaction (see R09950, R09949+R07316)

Cross-references:
- RHEA: 31598
